tolrestat
Rattus norvegicus, Comparative Toxicogenomics Database, MeSH C040550

Tolrestat results in decreased activity of protein:
- Akr1b15 (PMID 18845131)
